MNXR167130: urocanate reductase

Reaction: dihydrourocanate + A = AH2 + urocanate
Not balanced or not checked.
Compounds:
- dihydrourocanate (MNXM1100312; chebi:72991), C6H7N2O2, charge -1, SMILES O=C([O-])CCC1=CNC=N1
- A (MNXM35; chebi:13193), H4*, charge 0, SMILES [H][*]([H])([H])[H]
- AH2 (MNXM1105763; chebi:17499), H4*, charge 0, SMILES [H][*]([H])([H])[H]
- urocanate (MNXM1108291; chebi:27247), C6H5N2O2, charge -1, SMILES O=C([O-])C=CC1=CNC=N1
EC numbers: 1.3.99.33 (urocanate reductase)

The same reaction in each source database:
- Rhea 36059: dihydrourocanate + A = urocanate + AH2
